Target: BIN1
Organism: Homo sapiens
Identifier: O00499
Protein name: Myc box-dependent-interacting protein 1

Regulation collected from pathway and interaction resources:
ABL1 (Tyrosine-protein kinase ABL1) acts on BIN1 [HPRD, PhosphoPoint; PMID 9356459]
CDK2 (Cyclin-dependent kinase 2) acts on BIN1 [NetworKIN, PhosphoSite; PMID 17570479]
MAP4K3 (Mitogen-activated protein kinase kinase kinase kinase 3) acts on BIN1 [HPRD, PhosphoPoint; PMID 11384986]
PTK2 (Focal adhesion kinase 1) acts on BIN1 [HPRD, PhosphoPoint; PMID 12558988]
Signalling regulators without a cited paper, each acts on BIN1: CDK5 [PhosphoSite]
Signalling regulators without a cited paper, each activates BIN1: PPP3CA, PPP3CB, PPP3CC [Wang]
E2F1 (Transcription factor E2F1) induces transcription of BIN1 [ExTRI, NTNU.Curated, PAZAR, TFactS, DoRothEA confidence A; PMID 18348166, 19629135]
AR (Androgen receptor) regulates transcription of BIN1 [HTRIdb; PMID 20610535]
hsa-miR-200a-3p targets the mRNA of BIN1 [miRTarBase; PMID 35149697]
Phosphorylation at Thr348 by CDK2 [PhosphoSite]; CDK5 [PhosphoSite]
Binding partners, no direction known: AMPH [BioGRID, HINT, HPRD, IntAct; PMID 9315708, 33961781, 35271311, 9348539, 31413325]; BIN1 [HINT, HPRD, LMPID; PMID 10391921, 17059209, 23917616, 15992821]; BIN2 [BioGRID, HINT, IntAct, Wang; PMID 10903846, 33961781]; CLIP1 [HINT, Lit-BM-17; PMID 19004523, 26506308]; CUX1 [HPRD, SPIKE; PMID 16169070]; CUX1 [HPRD, SPIKE; PMID 16169070]; DLGAP4 [HPRD, IntAct, Lit-BM-17, SPIKE; PMID 16275660]; DNM1 [HPRD, SPIKE; PMID 16275660, 9195986, 9280305]; DNM2 [ELM, HPRD, LMPID; PMID 15483625]; FBP1 [HPRD, IntAct, Lit-BM-17; PMID 16275660]; ITGA3 [HPRD, LMPID; PMID 10094488]; MAPT [HINT, IntAct; PMID 23399914, 28755476, 26395440]; MYC [BioGRID, HINT, HPRD, LMPID, Lit-BM-17; PMID 30253944, 10380878, 15992821, 11306501]; RAP1A [HPRD, InnateDB; PMID 15207703]; REPS2 [DOMINO, IntAct, Lit-BM-17; PMID 18647389]; RIN3 [BioGRID, DOMINO, HINT, HPRD, IntAct, Lit-BM-17, SPIKE; PMID 35241726, 12972505, 35271311, 32552912]; SH3GL2 [HPRD, SPIKE; PMID 9315708, 16713569]; SNX4 [HPRD, IntAct, Lit-BM-17, SPIKE; PMID 12668730, 31413325]; SOS1 [BioGRID, HPRD; PMID 9182529]; XRCC4 [HPRD, IntAct, Lit-BM-17; PMID 16275660]

Intercellular roles and location: intracellular, plasma membrane